allantoic acid
Mus musculus, Comparative Toxicogenomics Database, MeSH C024081

Effects on cell and tissue processes:
- [Glucose affects amide metabolic process] which results in decreased abundance of allantoic acid, in Islets of Langerhans (PMID 40638403)
- [[Glucose co-treated with imeglimin] affects amide metabolic process] which results in decreased abundance of allantoic acid, in Islets of Langerhans (PMID 40638403)
